Possible Homo sapiens genes, matched automatically to the figure's text: BIN2

Caption: Schematic illustration of SPLCV-JS C4 function in activating BR-signaling pathway. In Arabidopsis expressing the sweepovirus C4, AtBIN2 phosphorylated SPLCV-JS C4 to suppress the phosphorylation of AtBES1/AtBZR1, and the unphosphorylated AtBES1/AtBZR1 was released and accumulated in the nucleus to regulate downstream genes expression.
Paper: C4 Protein of Sweet Potato Leaf Curl Virus Regulates Brassinosteroid Signaling Pathway through Interaction with AtBIN2 and Affects Male Fertility in Arabidopsis. Huiping Bi, et al. Front Plant Sci. 2017;8:1689. PMC5623726, F10
Pathway figure: Schematic illustration of SPLCV-JS C4 function in activating BR-signaling pathway
